Lrrtm1 (MGI:MGI:2389173)
GO-CAM causal activity model. Organism: Mus musculus.

Annotated activities:
- Lrrtm1 acts causally upstream of or within synapse organization (occurs in hippocampus) [genetic interaction: PMID 21788371]
- Lrrtm1 acts causally upstream of or within protein localization to synapse (occurs in hippocampus CA1; primary input Slc17a7) [mutant phenotype: PMID 19285470]
- Lrrtm1 acts causally upstream of or within synapse organization [sequence orthology: GO_REF:0000008]
- Lrrtm1 acts causally upstream of or within long-term synaptic potentiation (occurs in hippocampus) [genetic interaction: PMID 23931994]
- Lrrtm1 acts causally upstream of or within exploration behavior [mutant phenotype: PMID 23089646]
- Lrrtm1 acts causally upstream of or within synapse organization (occurs in hippocampus CA1) [mutant phenotype: PMID 21818371]
- Lrrtm1 acts causally upstream of or within negative regulation of receptor internalization (occurs in neuron; input Gria1) [genetic interaction: PMID 23931994]
- Lrrtm1 acts causally upstream of or within locomotory behavior [mutant phenotype: PMID 21818371]
Other statements:
- Lrrtm1 (located in excitatory synapse) [sequence orthology: GO_REF:0000008]
- Lrrtm1 (located in membrane) [sequence similarity: PMID 12676565]